Predicted human protein complexes, hu.MAP 2.0, confidence level 4 of 5 (1 is the highest)

Complex 02932: INTS6, PROZ
Complex 02936: NADSYN1, ANKRD49, FKBPL
Complex 02937: GATAD2A, SMARCA5, PHF20L1, SMARCA1, CDK2AP1, GATAD2B, BCL11A, ZNF521, MBD3L1, ZNF219, ZNF423, RBBP4, RBBP7, SYMPK, CHD3, MBD3, CHD5, MTA1, CHD4, MTA3, MBD2, MTA2
Complex 02940: AKAP6, PCP2
Complex 02943: CTNNA1, CTNNB1, CDH10
Complex 02949: C8orf33, LIN28B, ZC3H8, LARP7, ZCRB1, KRI1
Complex 02951: ANXA13, DEUP1, SPAG5, MAFG, DGKH
Complex 02955: RAPGEF1, PRAG1, CRKL
Complex 02957: DPEP2, DPEP3, LRFN3
Complex 02959: FKBP9, CHTF8
Complex 02968: ZBTB25, ZNF639, ZBTB2, ELP4, ELP6, ELP5
Complex 02970: SEZ6L2, TAFA4, GPLD1, MRC2, AVL9
Complex 02971: SDR16C5, PLA2G4E, NIBAN2, CDK15
Complex 02975: PDP2, NPB
Complex 02980: SPATA2, ZNF282, MTFR1, CYLD, FGL2
Complex 02982: SLC25A28, SLC15A1, SMIM20
Complex 02985: ATXN7L3, ATXN7L1, USP27X, ATXN7, ENY2
Complex 02986: THEMIS2, EIF4E3
Complex 02988: MARCHF9, TIPARP, PFDN4, PFDN2, PFDN1, PFDN6, PFDN5, VBP1
Complex 02989: IL18RAP, PIGA
Complex 02990: PLA2G7, MICAL2, PTPRN2, SGSM2, PTPRN
Complex 02991: ACTR1B, ACTR10, CAPZA1, ACTR1A, DCTN6, DCTN4, DCTN1, ERO1A, IFRD2, DCTN3, RCSD1, DCTN2, CAPZB, DCTN5
Complex 02994: ORC2, ORC3, ORC6
Complex 02996: UNC119B, RNF34
Complex 02999: FBXO28, EML4, EML1
Complex 03003: ALOX12B, S100A14, NCCRP1, CPA4, TGM1
Complex 03004: METTL13, SAE1, UBA2
Complex 03006: CAMKMT, COL3A1, COL1A1, COL1A2, ERAL1
Complex 03008: SRM, ERH
Complex 03017: STXBP4, PTPN14, MAGI1
Complex 03018: MTMR3, MTMR4, SNX18, ITPKC, AURKA
Complex 03021: NPEPL1, ADHFE1, ACMSD
Complex 03022: NCKAP5L, EXOC6B, EXOC5, EXOC3, EXOC8, EXOC7, DIP2B, IL1R2, EXOC1, EXOC4, EXOC6, EXOC2
Complex 03025: HNRNPLL, ESRP2, TBX3
Complex 03041: IVD, AUH
Complex 03047: FADS3, ALG14
Complex 03048: NIPSNAP1, NIPSNAP2
Complex 03049: DTWD2, TUBB8
Complex 03052: PHACTR4, IFIT3, RAB9B, IFIT1, IFIT2
Complex 03053: MAGOHB, RBM8A, MAGOH, CASC3, FAF1, PYM1, SLK